Cct2, chaperonin containing TCP1, subunit 2 (beta) (Rattus norvegicus)

Lipid-related gene in the LIPID MAPS Proteome Database (LMP013181). Gene ID 299809. UniProt Q5XIM9.

Map Location: 7q22
Reactome pathways: Association of TriC/CCT with target proteins during biosynthesis; Chaperonin-mediated protein folding; Cooperation of Prefoldin and TriC/CCT in actin and tubulin folding; Folding of actin by CCT/TriC; Formation of tubulin folding intermediates by CCT/TriC; Metabolism of proteins; Prefoldin mediated transfer of substrate to CCT/TriC; Protein folding
GO function: ATP binding (IEA)
GO process: binding of sperm to zona pellucida (IEA); chaperone-mediated protein complex assembly (IEA); protein folding (IEA)
GO component: cell body (IEA); chaperonin-containing T-complex (IEA); extracellular vesicular exosome (IEA); microtubule (IEA); zona pellucida receptor complex (IEA)
Domains: Chap_CCT_beta; Chaperone_TCP-1; Chaperonin Cpn60/TCP-1; Chaperonin_TCP-1_CS; GROEL-like_equatorial; GroEL-like apical domain; TCP-1-like chaperonin intermediate domain